sonidegib
Rattus norvegicus, Comparative Toxicogenomics Database, MeSH C561435

Sonidegib results in increased phosphorylation of protein:
- Mtor (PMID 31568847)

Effects on cell and tissue processes:
- sonidegib results in increased protein lipidation involved in autophagosome assembly, in Urothelium, Cells, Cultured (PMID 31568847)
